MSN4 regulon
Candida glabrata CBS138, YEASTRACT+

Systematic name: CAGL0M13189g
Targets: 13 genes: 0 with DNA binding evidence, 13 with expression evidence, 0 with both
Sign: positive means that the factor raises the gene's expression

Microarray analysis - wt vs TF mutant (indirect evidence; PMID 18547390). Strain CBS138. Condition: Glucose starvation. Genes positively regulated (12):
NTH2, CAGL0E00803g, CAGL0G06138g, CAGL0H08844g, CAGL0J06050g, CAGL0L06798g, CAGL0L11132g, FBP26, HSP12, PHM8, TPS1, TPS2

Microarray analysis - wt vs TF mutant (indirect evidence; PMID 18547390). Strain CBS138. Condition: osmotic stress (0.5M NaCl). Genes positively regulated (12):
NTH2, CAGL0E00803g, CAGL0G06138g, CAGL0H08844g, CAGL0J06050g, CAGL0L06798g, CAGL0L11132g, FBP26, HSP12, PHM8, TPS1, TPS2

RT-PCR - wt vs TF mutant (indirect evidence; PMID 25586543). Strain CBS138. Condition: H2O2. Genes negatively regulated (1):
EPA2
